# HutC regulon

Organism: Agrobacterium tumefaciens str. C58 (Cereon)
Source: RegPrecise 3
Regulator type: Transcription factor
Regulation mode: repressor
Size: 17 genes in 5 operons
Method: comparative genomics reconstruction; positions are relative to the first gene's start codon

Regulated operons:
- hutI-hutH-hutG-hutU-COG596 (MhpC)-hutD. Site: ATTATGTATATACATTTA at -43 (score 5.4). Genes: hutI (Atu3934): Imidazolonepropionase (EC 3.5.2.7); hutH (Atu3933): Histidine ammonia-lyase (EC 4.3.1.3); hutG (Atu3932): N-formylglutamate deformylase (EC 3.5.1.68); hutU (Atu3931): Urocanate hydratase (EC 4.2.1.49); COG596 (MhpC) (Atu3930): Putative hydrolases or acyltransferases (alpha/beta hydrolase superfamily); hutD (Atu3929): Conserved hypothetical protein related to histidine degradation.
- hisX-hisY-hisZ-hutC. Site: ATTTTGTCTAGACAAATG at -35 (score 4.8). Genes: hisX (Atu0157): Putative histidine ABC transporter, substrate binding protein; hisY (Atu0158): Putative histidine ABC transporter, permease protein; hisZ (Atu0159): Putative histidine ABC transporter, ATPase protein; hutC (Atu0160): Histidine utilization repressor, GntR family.
- hutF-hutC. Site: TAAATGTATATACATAAT at -88 (score 5.4). Genes: hutF (Atu3935): Formiminoglutamic iminohydrolase (EC 3.5.3.13); hutC (Atu3936): Histidine utilization repressor, GntR family.
- hutC. Site: AAGTTCACTATACAACTT at -136 (score 4.2). Genes: hutC (Atu3799): Histidine utilization repressor, GntR family.
- hutX-hutW-hutV-hutH2. Site: AAGTTGTATAGTGAACTT at -165 (score 4.2). Genes: hutX (Atu3800): Histidine ABC transporter, histidine-binding protein (TC 3.A.1); hutW (Atu3801): Histidine ABC transporter, permease protein (TC 3.A.1); hutV (Atu3802): Histidine ABC transporter, ATP-binding protein (TC 3.A.1); hutH2 (Atu3803): Histidine ammonia-lyase (EC 4.3.1.3).

Biological process: Histidine utilization
Effector: cis-Urocanic acid
Regulator family: GntR/Others
Regulator locus tag: Atu3799, Atu0160, Atu3936
Regulog: HutC - Rhizobiales
